Pathway figure: Scheme showing the mechanism of olive-derived secoiridoids that regulate melanogenesis signaling pathway
Paper: Comparative Analysis of Olive-Derived Phenolic Compounds’ Pro-Melanogenesis Effects on B16F10 Cells and Epidermal Human Melanocytes. Juhee Cho, et al. Int J Mol Sci. 2024 Apr;25(8). PMC11050296, F10
Possible Homo sapiens genes, matched automatically to the figure's text: MC1R, CTNNB1, MITF, DCT

Caption: Scheme showing the mechanism of olive-derived secoiridoids that regulate melanogenesis signaling pathway. This figure was created with BioRender.com
